Dihydrofolate (cpd00330) in ModelSEED biochemistry

formula C19H19N7O6, charge -2, mass 441.0; SMILES Nc1nc2c(c(=O)[nH]1)N=C(CNc1ccc(C(=O)N[C@@H](CCC(=O)[O-])C(=O)[O-])cc1)CN2; InChIKey OZRNSSUDZOLUSN-LBPRGKRZSA-L

Synonyms: 7,8-Dihydrofolate; 7,8-Dihydrofolic acid; 7,8-Dihydropteroylglutamate; 7,8-dihydrofolate; 7,8-dihydrofolate monoglutamate; 7,8-dihydropteroyl monoglutamate; 7,8-dihydropteroylglutamate; 7-8-Dihydrofolate

KEGG C00415; MetaCyc DIHYDROFOLATE; ChEBI 57451; BiGG dhf

Formed in:
- NAD + Tetrahydrofolate <=> NADH + H+ + Dihydrofolate (rxn00684, EC 1.5.1.3)
- NADP + Tetrahydrofolate <=> NADPH + H+ + Dihydrofolate (rxn00686, EC 1.5.1.3)
- 5-10-Methylenetetrahydrofolate + dCMP => Dihydrofolate + Deoxy-5-methylcytidylate (rxn01224, EC 2.1.1.54)
- 5-10-Methylenetetrahydrofolate + dUMP => dTMP + Dihydrofolate (rxn01520, EC 2.1.1.45)
- ATP + L-Glutamate + Dihydropteroate <=> ADP + Phosphate + H+ + Dihydrofolate (rxn01603, EC 6.3.2.12, 6.3.2.17)
- Dihydrofolate [inside] <=> Dihydrofolate [outside] (rxn09770)
- 5-10-Methylenetetrahydrofolate + Deoxy-UMP <=> Dihydrofolate + Deoxy-TMP (rxn34042, EC 2.1.1.45)
- 10-Formyldihydrofolate + AICAR <=> Dihydrofolate + FAICAR (rxn54619)
- 10-Formyldihydrofolate + 5-amino-1-(5-phospho-D-ribosyl)imidazole-4-thiocarboxamide <=> H2O + H+ + Dihydrofolate + 6-Thioinosine 5'-monophosphate (rxn55307)
Consumed in:
- NAD + Dihydrofolate <=> NADH + H+ + Folate (rxn01601, EC 1.5.1.3)
- NADP + Dihydrofolate <=> NADPH + H+ + Folate (rxn01602, EC 1.5.1.3)
- ATP + Formate + Dihydrofolate <=> ADP + Phosphate + 10-Formyldihydrofolate (rxn01604, EC 6.3.4.17)
- ATP + Formate + Dihydrofolate <=> ADP + Phosphate + 10-Formyldihydrofolates (rxn19715, EC 6.3.4.17)
- Dihydrofolate + Thiamine phosphate => 5-10-Methylenetetrahydrofolate + dUMP (rxn31090)